CHS5 (SGD:S000004322)
GO-CAM causal activity model. Organism: Saccharomyces cerevisiae S288C.

Annotated activities:
- CHS5 acts in ascospore wall assembly [PMID 9111317]
- CHS5 acts in regulation of DNA-templated transcription [PMID 17000877]
- CHS5 acts in conjugation with cellular fusion [PMID 9111317]
- CHS5 acts in Golgi to plasma membrane transport [PMID 16498409]
- CHS5 acts in chitin catabolic process [PMID 9111317]
- CHS5 acts in cellular bud site selection [PMID 16498409]
- CHS5 has small GTPase binding; input ARF1 [PMID 16498409]
Other statements:
- CHS5 (located in cytoplasm) [PMID 24390141]
- CHS5 (located in cytosol) [PMID 26928762]
- CHS5 (located in mating projection tip) [PMID 19053807]
- CHS5 (part of exomer complex) [PMID 17000877]